Relations of Homo sapiens ZMYM2 in Comparative Toxicogenomics Database, through Pathway Commons
Gene-to-gene relations here were derived automatically, often by joining two papers through a shared chemical. They need not mean that one gene acts on the other.

ZMYM2 has its expression controlled by FGF2 [PMID 37664457]; INS [PMID 28628672]; NOG [PMID 27188386].
ZMYM2 has its state changed by AQP7 [PMID 11972053, 32406909]; AQP9 [PMID 11972053, 19341753, 32406909]; AS3MT [PMID 28537708, 32406909]; CTSL [PMID 23968587, 32406909]; GSTO1 [PMID 16930657, 32406909]; PNP [PMID 12928150, 19248796, 32406909]; SLCO1B1 [PMID 16479312, 32406909].
ZMYM2 is affected by (-)-epigallocatechin 3-gallate [PMID 16084531, 22079256]; 2,3,7,8-tetrachlorodibenzodioxine [PMID 22574217]; 3-isobutyl-1-methyl-7H-xanthine [PMID 28628672]; 4,4'-sulfonyldiphenol [PMID 28628672]; Arsenic Trioxide [PMID 17027752]; Copper [PMID 20971185]; Delta(9)-tetrahydrocannabinol [PMID 16597638]; FR900359 [PMID 37730182]; N-acetyl-L-cysteine [PMID 16084531]; Resveratrol [PMID 12569576]; Selenium [PMID 19244175]; Vitamin E [PMID 19244175]; aflatoxin M1 [PMID 30928695]; all-trans-retinoic acid [PMID 33167477]; aristolochic acid A [PMID 33212167]; arsenite(3-) [PMID 32406909]; benzo[a]pyrene [PMID 27901495]; benzo[a]pyrene diol epoxide I [PMID 19150397]; bisphenol A [PMID 28628672, 31601247, 37567409]; caffeine [PMID 35688186]; coumarin [PMID 35688186]; dexamethasone [PMID 28628672]; dicrotophos [PMID 28302478]; dorsomorphin [PMID 27188386]; doxorubicin [PMID 16579640].
ZMYM2 is affected by ellagic acid [PMID 12002526]; formaldehyde [PMID 23649840]; indometacin [PMID 28628672]; methylmercury chloride [PMID 28001369]; methylparaben [PMID 31745603]; naphthoquinone [PMID 23811387]; nickel atom [PMID 24768652, 25583101]; nickel sulfate [PMID 22714537]; panobinostat [PMID 27188386]; phenylmercury acetate [PMID 26272509, 27188386]; potassium chromate [PMID 22079256]; raloxifene hydrochloride [PMID 16497877]; sodium arsenite [PMID 28595984]; trichostatin A [PMID 26705709]; valproic acid [PMID 17292431, 23179753, 24383497, 24935251, 25192806, 25979313 and 4 more].
ZMYM2 is in a complex with G3BP1.